TBCA: innate immunity interactions
Curated in InnateDB. Organism: Homo sapiens.

- TBCA interacts with EGR1 (physical association; TBCA dna). chromatin immunoprecipitation assay, prostate cancer cell line, PMID 19032775
- Ubiquitination reaction involving TBCA and UBB (ubiquitination reaction). ubiquitinase assay, T cell, T-lymphocyte cell line, PMID 24816145